Curated chemical-gene interactions, Comparative Toxicogenomics Database
Organism: Homo sapiens

The compound results in increased activity of protein:
- ESR1 (PMID 15064155)
- NR1I3 (PMID 28927721)

The compound results in increased expression of mRNA:
- CYP3A4 (PMID 17293382)

The compound metabolite affects the activity of protein:
- TP53 (PMID 35435491)

Interactions in context:
- Dihydrotestosterone inhibits the reaction [the compound results in increased activity of AR protein] (PMID 15064155)
- the compound binds to and results in increased activity of NR1I2 protein (PMID 21115097)
- the compound metabolite binds to and results in increased activity of NR1I2 protein (PMID 21115097)

Compound: isofenphos (MeSH C035019)
